# (R,S)-4-PPG
Type: synthetic organic

Targets:
mGlu4 receptor [GRM4] (agonist, full agonist; pEC50 5.3; human; PMID 10336568, 10866390)
mGlu6 receptor [GRM6] (agonist, full agonist; pEC50 5.3; human; PMID 10336568, 11166323)
mGlu7 receptor [GRM7] (agonist, full agonist; pIC50 3.7; human; PMID 10336568, 10866390)
mGlu8 receptor [GRM8] (agonist, full agonist; pEC50 6.7; human; PMID 10336568, 10866390, 11166323)